Endothelin-1 receptor (gene EDNRA, UniProt P25101, HMDBP02261, locus 4q31.22); also called ET-A, ETA-R, Endothelin A receptor, hET-AR

Organism: Homo sapiens
Location: Cell membrane; Multi-pass membrane protein
General function: Involved in G-protein coupled receptor protein signaling pathway
Specific function: Receptor for endothelin-1. Mediates its action by association with G proteins that activate a phosphatidylinositol- calcium second messenger system. The rank order of binding affinities for ET-A is:ET1 > ET2 >> ET3
Domains: 7tm_1 (PF00001)

Associated metabolites:
Calcium; Bosentan (PMID 11728166, 11752352, 11447307, 11704565, 10961375, 11849873); Sitaxentan (PMID 17472992, 11728166, 11752352, 11447307, 11704565, 10961375, 11849873)

Gene Ontology:
Component: membrane part; intrinsic to membrane; integral to membrane; cell part
Function: peptide receptor activity; peptide receptor activity, g-protein coupled; endothelin receptor activity; molecular transducer activity; signal transducer activity; receptor activity
Process: g-protein coupled receptor protein signaling pathway; cell surface receptor linked signaling pathway; signaling pathway; signaling

References:
PMID 14702039, PMID 15489334, PMID 11262386, PMID 16959974, PMID 9284755, PMID 1719979, PMID 1659806, PMID 1652463, PMID 1291713, PMID 8440682, PMID 1326535, PMID 1415318, PMID 8611157, PMID 8427579